Reaction: UDP-N-acetyl-alpha-D-glucosamine:NAD+ 3-oxidoreductase
KEGG reaction R10785

## Equation
UDP-N-acetyl-alpha-D-glucosamine + NAD+ <=> UDP-2-acetamido-3-dehydro-2-deoxy-alpha-D-glucopyranose + NADH + H+

## Compounds
  NAD+ (C00003, C21H28N7O14P2)
  NADH (C00004, C21H29N7O14P2)
  UDP-N-acetyl-alpha-D-glucosamine (C00043, C17H27N3O17P2)
  H+ (C00080, H)
  UDP-2-acetamido-3-dehydro-2-deoxy-alpha-D-glucopyranose (C20849, C17H25N3O17P2)

## Substrate-product pairs
  NAD+ / NADH (RC00001)
  UDP-N-acetyl-alpha-D-glucosamine / UDP-2-acetamido-3-dehydro-2-deoxy-alpha-D-glucopyranose (RC00182)

## Enzymes
  UDP-N-acetylglucosamine 3-dehydrogenase (EC 1.1.1.374)

## Cross-references
  RHEA: 42663
